MNXR173381: 1-O-trans-Cinnamoyl-beta-D-glucopyranose:alcohol O-cinnamoyltransferase

Reaction: alpha-D-glucose (MNXM1105027) + Ethyl cinnamate (MNXM727032) = ethanol (MNXM1108092) + 1-O-(trans-cinnamoyl)-beta-D-glucose (MNXM1616)
Mass and charge balanced.
Compounds:
- alpha-D-glucose (MNXM1105027; chebi:17925), C6H12O6, charge 0, SMILES OC[C@H]1O[C@H](O)[C@H](O)[C@@H](O)[C@@H]1O
- Ethyl cinnamate (MNXM727032; chebi:4895), C11H12O2, charge 0, SMILES CCOC(=O)/C=C/C1=CC=CC=C1
- ethanol (MNXM1108092; chebi:16236), C2H6O, charge 0, SMILES CCO
- 1-O-(trans-cinnamoyl)-beta-D-glucose (MNXM1616; chebi:16279), C15H18O7, charge 0, SMILES O=C(/C=C/C1=CC=CC=C1)O[C@@H]1O[C@H](CO)[C@@H](O)[C@H](O)[C@H]1O
EC numbers: 2.3.1.152 (alcohol O-cinnamoyltransferase)

The same reaction in each source database:
- ModelSEED rxn15463 (1-O-trans-Cinnamoyl-beta-D-glucopyranose:alcohol O-cinnamoyltransferase; R04410): Ethanol + trans-Cinnamoyl beta-D-glucoside = Ethyl cinnamate + alpha-D-Glucose
